Curated chemical-gene interactions, Comparative Toxicogenomics Database (part 1 of 2)
Organism: Homo sapiens

Interactions in context:
- [the compound co-treated with Cosmetics co-treated with Flame Retardants co-treated with perfluorooctanoic acid co-treated with Phytoestrogens] results in increased expression of ACSS3 mRNA (PMID 33325755)
- [the compound co-treated with Cosmetics co-treated with Flame Retardants co-treated with perfluorooctanoic acid co-treated with Phytoestrogens] results in increased expression of AOX1 mRNA (PMID 33325755)
- the compound inhibits the reaction [Metribolone results in increased activity of AR protein] (PMID 18324785)
- [the compound co-treated with Cosmetics co-treated with Flame Retardants co-treated with perfluorooctanoic acid co-treated with Phytoestrogens] results in decreased expression of ARHGDIG mRNA (PMID 33325755)
- [the compound co-treated with Cosmetics co-treated with Flame Retardants co-treated with perfluorooctanoic acid co-treated with Phytoestrogens] results in decreased expression of ASS1 mRNA (PMID 33325755)
- [the compound co-treated with Cosmetics co-treated with Flame Retardants co-treated with perfluorooctanoic acid co-treated with Phytoestrogens] results in increased expression of ATP6V0A4 mRNA (PMID 33325755)
- [the compound co-treated with Cosmetics co-treated with Flame Retardants co-treated with perfluorooctanoic acid co-treated with Phytoestrogens] results in increased expression of BCAS3 mRNA (PMID 33325755)
- [the compound co-treated with Cosmetics co-treated with Flame Retardants co-treated with perfluorooctanoic acid co-treated with Phytoestrogens] results in increased expression of BCL2L1 mRNA (PMID 33325755)
- [the compound co-treated with Cosmetics co-treated with Flame Retardants co-treated with perfluorooctanoic acid co-treated with Phytoestrogens] results in decreased expression of BRI3BP mRNA (PMID 33325755)
- [the compound co-treated with Cosmetics co-treated with Flame Retardants co-treated with perfluorooctanoic acid co-treated with Phytoestrogens] results in increased expression of C1ORF115 mRNA (PMID 33325755)
- [the compound co-treated with Cosmetics co-treated with Flame Retardants co-treated with perfluorooctanoic acid co-treated with Phytoestrogens] results in decreased expression of C1QBP mRNA (PMID 33325755)
- [the compound co-treated with Cosmetics co-treated with Flame Retardants co-treated with perfluorooctanoic acid co-treated with Phytoestrogens] results in increased expression of CACFD1 mRNA (PMID 33325755)
- [the compound co-treated with Cosmetics co-treated with Flame Retardants co-treated with perfluorooctanoic acid co-treated with Phytoestrogens] results in decreased expression of CCN5 mRNA (PMID 33325755)
- [the compound co-treated with Cosmetics co-treated with Flame Retardants co-treated with perfluorooctanoic acid co-treated with Phytoestrogens] results in increased expression of CD55 mRNA (PMID 33325755)
- [the compound co-treated with Cosmetics co-treated with Flame Retardants co-treated with perfluorooctanoic acid co-treated with Phytoestrogens] results in decreased expression of CDCA5 mRNA (PMID 33325755)
- [the compound co-treated with Cosmetics co-treated with Flame Retardants co-treated with perfluorooctanoic acid co-treated with Phytoestrogens] results in decreased expression of CDV3 mRNA (PMID 33325755)
- [the compound co-treated with Cosmetics co-treated with Flame Retardants co-treated with perfluorooctanoic acid co-treated with Phytoestrogens] results in increased expression of CERS4 mRNA (PMID 33325755)
- [the compound co-treated with Cosmetics co-treated with Flame Retardants co-treated with perfluorooctanoic acid co-treated with Phytoestrogens] results in decreased expression of CRABP1 mRNA (PMID 33325755)
- [the compound co-treated with Cosmetics co-treated with Flame Retardants co-treated with perfluorooctanoic acid co-treated with Phytoestrogens] results in increased expression of CSTA mRNA (PMID 33325755)
- [the compound co-treated with Cosmetics co-treated with Flame Retardants co-treated with perfluorooctanoic acid co-treated with Phytoestrogens] results in decreased expression of CTSD mRNA (PMID 33325755)
- [the compound co-treated with Cosmetics co-treated with Flame Retardants co-treated with perfluorooctanoic acid co-treated with Phytoestrogens] results in increased expression of CTSH mRNA (PMID 33325755)
- [the compound co-treated with Cosmetics co-treated with Flame Retardants co-treated with perfluorooctanoic acid co-treated with Phytoestrogens] results in decreased expression of CXCL12 mRNA (PMID 33325755)
- [the compound co-treated with Cosmetics co-treated with Flame Retardants co-treated with perfluorooctanoic acid co-treated with Phytoestrogens] results in increased expression of DAB2 mRNA (PMID 33325755)
- [the compound co-treated with Cosmetics co-treated with Flame Retardants co-treated with perfluorooctanoic acid co-treated with Phytoestrogens] results in decreased expression of DARS2 mRNA (PMID 33325755)
- [the compound co-treated with Cosmetics co-treated with Flame Retardants co-treated with perfluorooctanoic acid co-treated with Phytoestrogens] results in decreased expression of DPYSL4 mRNA (PMID 33325755)
- [the compound co-treated with Cosmetics co-treated with Flame Retardants co-treated with perfluorooctanoic acid co-treated with Phytoestrogens] results in increased expression of EFEMP1 mRNA (PMID 33325755)
- [the compound co-treated with Cosmetics co-treated with Flame Retardants co-treated with perfluorooctanoic acid co-treated with Phytoestrogens] results in increased expression of FAM210B mRNA (PMID 33325755)
- [the compound co-treated with Cosmetics co-treated with Flame Retardants co-treated with perfluorooctanoic acid co-treated with Phytoestrogens] results in decreased expression of FGFRL1 mRNA (PMID 33325755)
- [the compound co-treated with Cosmetics co-treated with Flame Retardants co-treated with perfluorooctanoic acid co-treated with Phytoestrogens] results in decreased expression of FKBP4 mRNA (PMID 33325755)
- [the compound co-treated with Cosmetics co-treated with Flame Retardants co-treated with perfluorooctanoic acid co-treated with Phytoestrogens] results in decreased expression of FKBP5 mRNA (PMID 33325755)
- [the compound co-treated with Cosmetics co-treated with Flame Retardants co-treated with perfluorooctanoic acid co-treated with Phytoestrogens] results in increased expression of FOXD3-AS1 mRNA (PMID 33325755)
- [the compound co-treated with Cosmetics co-treated with Flame Retardants co-treated with perfluorooctanoic acid co-treated with Phytoestrogens] results in decreased expression of GAL mRNA (PMID 33325755)
- [the compound co-treated with Cosmetics co-treated with Flame Retardants co-treated with perfluorooctanoic acid co-treated with Phytoestrogens] results in increased expression of GDPD3 mRNA (PMID 33325755)
- [the compound co-treated with Cosmetics co-treated with Flame Retardants co-treated with perfluorooctanoic acid co-treated with Phytoestrogens] results in increased expression of H1-2 mRNA (PMID 33325755)
- [the compound co-treated with Cosmetics co-treated with Flame Retardants co-treated with perfluorooctanoic acid co-treated with Phytoestrogens] results in decreased expression of H19 mRNA (PMID 33325755)
- [the compound co-treated with Cosmetics co-treated with Flame Retardants co-treated with perfluorooctanoic acid co-treated with Phytoestrogens] results in decreased expression of IGFBP4 mRNA (PMID 33325755)
- [the compound co-treated with Cosmetics co-treated with Flame Retardants co-treated with perfluorooctanoic acid co-treated with Phytoestrogens] results in decreased expression of IGSF1 mRNA (PMID 33325755)
- [the compound co-treated with Cosmetics co-treated with Flame Retardants co-treated with perfluorooctanoic acid co-treated with Phytoestrogens] results in increased expression of IL1R1 mRNA (PMID 33325755)
- [the compound co-treated with Cosmetics co-treated with Flame Retardants co-treated with perfluorooctanoic acid co-treated with Phytoestrogens] results in decreased expression of IL27RA mRNA (PMID 33325755)
- [the compound co-treated with Cosmetics co-treated with Flame Retardants co-treated with perfluorooctanoic acid co-treated with Phytoestrogens] results in decreased expression of ISG20 mRNA (PMID 33325755)
- [the compound co-treated with Cosmetics co-treated with Flame Retardants co-treated with perfluorooctanoic acid co-treated with Phytoestrogens] results in decreased expression of ITGA5 mRNA (PMID 33325755)
- [the compound co-treated with Cosmetics co-treated with Flame Retardants co-treated with perfluorooctanoic acid co-treated with Phytoestrogens] results in decreased expression of KCNK6 mRNA (PMID 33325755)
- [the compound co-treated with Cosmetics co-treated with Flame Retardants co-treated with perfluorooctanoic acid co-treated with Phytoestrogens] results in increased expression of LIMA1 mRNA (PMID 33325755)
- [the compound co-treated with Cosmetics co-treated with Flame Retardants co-treated with perfluorooctanoic acid co-treated with Phytoestrogens] results in decreased expression of LINC00052 mRNA (PMID 33325755)
- [the compound co-treated with Cosmetics co-treated with Flame Retardants co-treated with perfluorooctanoic acid co-treated with Phytoestrogens] results in increased expression of LINC01213 mRNA (PMID 33325755)
- [the compound co-treated with Cosmetics co-treated with Flame Retardants co-treated with perfluorooctanoic acid co-treated with Phytoestrogens] results in decreased expression of ME1 mRNA (PMID 33325755)
- [the compound co-treated with Cosmetics co-treated with Flame Retardants co-treated with perfluorooctanoic acid co-treated with Phytoestrogens] results in increased expression of MIPEP mRNA (PMID 33325755)
- [the compound co-treated with Cosmetics co-treated with Flame Retardants co-treated with perfluorooctanoic acid co-treated with Phytoestrogens] results in increased expression of MYO1B mRNA (PMID 33325755)
- [the compound co-treated with Cosmetics co-treated with Flame Retardants co-treated with perfluorooctanoic acid co-treated with Phytoestrogens] results in decreased expression of NRGN mRNA (PMID 33325755)
- [the compound co-treated with Cosmetics co-treated with Flame Retardants co-treated with perfluorooctanoic acid co-treated with Phytoestrogens] results in decreased expression of NUDC mRNA (PMID 33325755)
- [the compound co-treated with Cosmetics co-treated with Flame Retardants co-treated with perfluorooctanoic acid co-treated with Phytoestrogens] results in decreased expression of OLFM1 mRNA (PMID 33325755)
- [the compound co-treated with Cosmetics co-treated with Flame Retardants co-treated with perfluorooctanoic acid co-treated with Phytoestrogens] results in decreased expression of ORC1 mRNA (PMID 33325755)
- [the compound co-treated with Cosmetics co-treated with Flame Retardants co-treated with perfluorooctanoic acid co-treated with Phytoestrogens] results in decreased expression of PDZK1 mRNA (PMID 33325755)
- [the compound co-treated with Cosmetics co-treated with Flame Retardants co-treated with perfluorooctanoic acid co-treated with Phytoestrogens] results in decreased expression of PGR mRNA (PMID 33325755)
- [the compound co-treated with Cosmetics co-treated with Flame Retardants co-treated with perfluorooctanoic acid co-treated with Phytoestrogens] results in decreased expression of PPM1E mRNA (PMID 33325755)
- [the compound co-treated with Cosmetics co-treated with Flame Retardants co-treated with perfluorooctanoic acid co-treated with Phytoestrogens] results in decreased expression of PRSS23 mRNA (PMID 33325755)
- [the compound co-treated with Cosmetics co-treated with Flame Retardants co-treated with perfluorooctanoic acid co-treated with Phytoestrogens] results in decreased expression of PTP4A1 mRNA (PMID 33325755)
- [the compound co-treated with Cosmetics co-treated with Flame Retardants co-treated with perfluorooctanoic acid co-treated with Phytoestrogens] results in increased expression of PTPRU mRNA (PMID 33325755)
- [the compound co-treated with Cosmetics co-treated with Flame Retardants co-treated with perfluorooctanoic acid co-treated with Phytoestrogens] results in increased expression of RHOBTB2 mRNA (PMID 33325755)
- [the compound co-treated with Cosmetics co-treated with Flame Retardants co-treated with perfluorooctanoic acid co-treated with Phytoestrogens] results in increased expression of RILPL2 mRNA (PMID 33325755)
- [the compound co-treated with Cosmetics co-treated with Flame Retardants co-treated with perfluorooctanoic acid co-treated with Phytoestrogens] results in decreased expression of RNASEH2A mRNA (PMID 33325755)
- [the compound co-treated with Cosmetics co-treated with Flame Retardants co-treated with perfluorooctanoic acid co-treated with Phytoestrogens] results in decreased expression of SDK2 mRNA (PMID 33325755)
- [the compound co-treated with Cosmetics co-treated with Flame Retardants co-treated with perfluorooctanoic acid co-treated with Phytoestrogens] results in decreased expression of SERPINA3 mRNA (PMID 33325755)
- [the compound co-treated with Cosmetics co-treated with Flame Retardants co-treated with perfluorooctanoic acid co-treated with Phytoestrogens] results in increased expression of SERPINB1 mRNA (PMID 33325755)
- [the compound co-treated with Cosmetics co-treated with Flame Retardants co-treated with perfluorooctanoic acid co-treated with Phytoestrogens] results in increased expression of SH3YL1 mRNA (PMID 33325755)
- [the compound co-treated with Cosmetics co-treated with Flame Retardants co-treated with perfluorooctanoic acid co-treated with Phytoestrogens] results in decreased expression of SHCBP1 mRNA (PMID 33325755)
- [the compound co-treated with Cosmetics co-treated with Flame Retardants co-treated with perfluorooctanoic acid co-treated with Phytoestrogens] results in decreased expression of SIAH2 mRNA (PMID 33325755)
- [the compound co-treated with Cosmetics co-treated with Flame Retardants co-treated with perfluorooctanoic acid co-treated with Phytoestrogens] results in increased expression of SLC35C1 mRNA (PMID 33325755)
- [the compound co-treated with Cosmetics co-treated with Flame Retardants co-treated with perfluorooctanoic acid co-treated with Phytoestrogens] results in increased expression of SLC38A1 mRNA (PMID 33325755)
- [the compound co-treated with Cosmetics co-treated with Flame Retardants co-treated with perfluorooctanoic acid co-treated with Phytoestrogens] results in decreased expression of SLC3A2 mRNA (PMID 33325755)
- [the compound co-treated with Cosmetics co-treated with Flame Retardants co-treated with perfluorooctanoic acid co-treated with Phytoestrogens] results in decreased expression of SLC7A5 mRNA (PMID 33325755)
- [the compound co-treated with Cosmetics co-treated with Flame Retardants co-treated with perfluorooctanoic acid co-treated with Phytoestrogens] results in decreased expression of SYTL5 mRNA (PMID 33325755)
- [the compound co-treated with Cosmetics co-treated with Flame Retardants co-treated with perfluorooctanoic acid co-treated with Phytoestrogens] results in increased expression of TEN1 mRNA (PMID 33325755)
- [the compound co-treated with Cosmetics co-treated with Flame Retardants co-treated with perfluorooctanoic acid co-treated with Phytoestrogens] results in decreased expression of TFDP1 mRNA (PMID 33325755)
- [the compound co-treated with Cosmetics co-treated with Flame Retardants co-treated with perfluorooctanoic acid co-treated with Phytoestrogens] results in decreased expression of TIPARP mRNA (PMID 33325755)
- [the compound co-treated with Cosmetics co-treated with Flame Retardants co-treated with perfluorooctanoic acid co-treated with Phytoestrogens] results in decreased expression of TUBA4A mRNA (PMID 33325755)

Effects on cell and tissue processes:
- [the compound co-treated with Cosmetics co-treated with Flame Retardants co-treated with perfluorooctanoic acid co-treated with Phytoestrogens] affects adenine metabolic process, in MCF-7 Cells (PMID 33325755)
- [[the compound co-treated with Cosmetics co-treated with Flame Retardants co-treated with perfluorooctanoic acid co-treated with Phytoestrogens] affects adenine metabolic process] which affects the abundance of Adenine, in MCF-7 Cells (PMID 33325755)
- [the compound co-treated with Cosmetics co-treated with Flame Retardants co-treated with perfluorooctanoic acid co-treated with Phytoestrogens] affects adenosine metabolic process, in MCF-7 Cells (PMID 33325755)
- [[the compound co-treated with Cosmetics co-treated with Flame Retardants co-treated with perfluorooctanoic acid co-treated with Phytoestrogens] affects adenosine metabolic process] which affects the abundance of 5'-methylthioadenosine, in MCF-7 Cells (PMID 33325755)
- [[the compound co-treated with Cosmetics co-treated with Flame Retardants co-treated with perfluorooctanoic acid co-treated with Phytoestrogens] affects adenosine metabolic process] which affects the abundance of Adenosine, in MCF-7 Cells (PMID 33325755)
- [[the compound co-treated with Cosmetics co-treated with Flame Retardants co-treated with perfluorooctanoic acid co-treated with Phytoestrogens] affects ADP metabolic process] which affects the abundance of Adenosine Diphosphate, in MCF-7 Cells (PMID 33325755)
- [the compound co-treated with Cosmetics co-treated with Flame Retardants co-treated with perfluorooctanoic acid co-treated with Phytoestrogens] affects AMP metabolic process, in MCF-7 Cells (PMID 33325755)
- [[the compound co-treated with Cosmetics co-treated with Flame Retardants co-treated with perfluorooctanoic acid co-treated with Phytoestrogens] affects AMP metabolic process] which affects the abundance of Adenosine Monophosphate, in MCF-7 Cells (PMID 33325755)
- [the compound co-treated with Cosmetics co-treated with Flame Retardants co-treated with perfluorooctanoic acid co-treated with Phytoestrogens] affects aspartate metabolic process, in MCF-7 Cells (PMID 33325755)

Compound: Plasticizers (MeSH D010968)
